Organism: Protochlamydia amoebophila (strain UWE25)

Member: Phosphatidylglycerol--prolipoprotein diacylglyceryl transferase, gene lgt (pc1083), UniProt Q6MC92, EC 2.5.1.145
  L-cysteinyl-[prolipoprotein] + a 1,2-diacyl-sn-glycero-3-phospho-(1'-sn-glycerol) = an S-1,2-diacyl-sn-glyceryl-L-cysteinyl-[prolipoprotein] + sn-glycerol 1-phosphate + H(+) [RHEA:56712]
  Location: Cell inner membrane; Multi-pass membrane protein
  Function: Catalyzes the transfer of the diacylglyceryl group from phosphatidylglycerol to the sulfhydryl group of the N-terminal cysteine of a prolipoprotein, the first step in the formation of mature lipoproteins.
  Evidence for the pathway: by sequence model

Pathway: lipoprotein biosynthesis (diacylglyceryl transfer) (protein modification) in Protochlamydia amoebophila (strain UWE25).
